Isotetradecanoyllipoteichoic acid (n=24), linked, D-alanine substituted (cpd15778) in ModelSEED biochemistry

formula C187H344N24O159P24, charge -24, mass 6212.0

Formed in:
- 24 ATP + 24 D-Alanine + Isotetradecanoyllipoteichoic acid (n=24), linked, unsubstituted <=> 24 PPi + 24 AMP + 24 H+ + Isotetradecanoyllipoteichoic acid (n=24), linked, D-alanine substituted (rxn10321)
Consumed in:
- 0.004866 Palmitoyllipoteichoic acid (n=24), linked, unsubstituted + 0.001122 Myristoyllipoteichoic acid (n=24), linked, unsubstituted + 0.001761 Stearoyllipoteichoic acid (n=24), linked, unsubstituted + 0.003687 Isoheptadecanoyllipoteichoic acid (n=24), linked, unsubstituted + 0.008667 Anteisoheptadecanoyllipoteichoic acid (n=24), linked, unsubstituted + 0.0005365 Isotetradecanoyllipoteichoic acid (n=24), linked, unsubstituted + 0.009356 Isopentadecanoyllipoteichoic acid (n=24), linked, unsubstituted + 0.01585 Anteisopentadecanoyllipoteichoic acid (n=24), linked, unsubstituted + 0.002264 Isohexadecanoyllipoteichoic acid (n=24), linked, unsubstituted + 0.002269 Palmitoyllipoteichoic acid (n=24), linked, glucose substituted + 0.0005201 Myristoyllipoteichoic acid (n=24), linked, glucose substituted + 0.0008257 Stearoyllipoteichoic acid (n=24), linked, glucose substituted + 0.001724 Isoheptadecanoyllipoteichoic acid (n=24), linked, glucose substituted + 0.004053 Anteisoheptadecanoyllipoteichoic acid (n=24), linked, glucose substituted + 0.0002488 Isotetradecanoyllipoteichoic acid (n=24), linked, glucose substituted + 0.00435 Isopentadecanoyllipoteichoic acid (n=24), linked, glucose substituted + 0.00737 Anteisopentadecanoyllipoteichoic acid (n=24), linked, glucose substituted + 0.001056 Isohexadecanoyllipoteichoic acid (n=24), linked, glucose substituted + 0.002032 Palmitoyllipoteichoic acid (n=24), linked, N-acetyl-D-glucosamine + 0.0004655 Myristoyllipoteichoic acid (n=24), linked, N-acetyl-D-glucosamine + 0.0007401 Stearoyllipoteichoic acid (n=24), linked, N-acetyl-D-glucosamine + 0.001545 Isoheptadecanoyllipoteichoic acid (n=24), linked, N-acetyl-D-glucosamine + 0.003631 Anteisoheptadecanoyllipoteichoic acid (n=24), linked, N-acetyl-D-glucosamine + 0.0002227 Isotetradecanoyllipoteichoic acid (n=24), linked, N-acetyl-D-glucosamine + 0.003895 Isopentadecanoyllipoteichoic acid (n=24), linked, N-acetyl-D-glucosamine + 0.006599 Anteisopentadecanoyllipoteichoic acid (n=24), linked, N-acetyl-D-glucosamine + 0.0009457 Isohexadecanoyllipoteichoic acid (n=24), linked, N-acetyl-D-glucosamine + 0.006441 Palmitoyllipoteichoic acid (n=24), linked, D-alanine substituted + 0.00148 Myristoyllipoteichoic acid (n=24), linked, D-alanine substituted + 0.002339 Stearoyllipoteichoic acid (n=24), linked, D-alanine substituted + 0.004889 Isoheptadecanoyllipoteichoic acid (n=24), linked, D-alanine substituted + 0.01149 Anteisoheptadecanoyllipoteichoic acid (n=24), linked, D-alanine substituted + 0.0007078 Isotetradecanoyllipoteichoic acid (n=24), linked, D-alanine substituted + 0.01236 Isopentadecanoyllipoteichoic acid (n=24), linked, D-alanine substituted + 0.02094 Anteisopentadecanoyllipoteichoic acid (n=24), linked, D-alanine substituted + 0.002997 Isohexadecanoyllipoteichoic acid (n=24), linked, D-alanine substituted <=> Lipoteichoic acid content (rxn10200)
- 3.97e-05 Isoheptadecanoyllipoteichoic acid (n=24), linked, D-alanine substituted + 4.02e-05 Isotetradecanoyllipoteichoic acid (n=24), linked, D-alanine substituted + 4.01e-05 Isopentadecanoyllipoteichoic acid (n=24), linked, D-alanine substituted + 3.99e-05 Isohexadecanoyllipoteichoic acid (n=24), linked, D-alanine substituted <=> Isobranched, D-alanine lipoteichoic acid (rxn12481)